Organism: Alteromonadales
Source: RegPrecise 3
Regulator type: Transcription factor
Regulation mode: activator (repressor)
Genomes: Pseudoalteromonas tunicata D2 (11 genes); Alteromonadales bacterium TW-7 (11 genes); Colwellia psychrerythraea 34H (11 genes); Idiomarina loihiensis L2TR (12 genes); Idiomarina baltica OS145 (10 genes); Pseudoalteromonas haloplanktis TAC125 (11 genes); Glaciecola sp. HTCC2999 (9 genes); Alteromonas macleodii 'Deep ecotype' (10 genes); Pseudoalteromonas atlantica T6c (9 genes)
Most common sites: ATACTTGATTAAAACACTCGGGTAT, ATACTTGACTAAATTACTCAGGTAA, ATACTTGACTAATTTACTCTGGTAA, AATCCCGAGTATTTTACTCAAGTTT, ATACTTGACTAAATTAGTCGGGTAT, ATACTTGACTAAATTAGTCGGGTAA

Regulated gene orthologs, most conserved first:
- iscR (Iron-sulfur cluster regulator IscR): 9 of 9 genomes (PTD2_13944, ATW7_18135, CPS_1131, IL2041, OS145_04890, PSHAa2672, GHTCC_010100002924, MADE_01355, Patl_1237)
- iscS (Cysteine desulfurase (EC 2.8.1.7), IscS subfamily): 9 of 9 genomes (PTD2_13939, ATW7_18140, CPS_1132, IL2040, OS145_04885, PSHAa2671, GHTCC_010100002929, MADE_01356, Patl_1238)
- nfuA (NfuA Fe-S protein maturation): 9 of 9 genomes (PTD2_16836, ATW7_17107, CPS_0220, IL0248, OS145_02245, PSHAa2860, GHTCC_010100008811, MADE_03996, Patl_4233)
- erpA (ErpA, essential respiratory protein A / probable iron binding protein from the HesB_IscA_SufA family): 7 of 9 genomes (PTD2_12764, ATW7_10453, CPS_4622, IL2240, PSHAa2251, GHTCC_010100001060, Patl_0544)
- iscU (Iron-sulfur cluster assembly scaffold protein IscU): 6 of 9 genomes (PTD2_13934, ATW7_18145, CPS_1133, PSHAa2670, GHTCC_010100002934, Patl_1239)
- iscA (Iron binding protein IscA for iron-sulfur cluster assembly): 6 of 9 genomes (PTD2_13929, ATW7_18150, CPS_1134, PSHAa2669, GHTCC_010100002939, Patl_1240)
- hscB (Chaperone protein HscB): 6 of 9 genomes (PTD2_13924, ATW7_18155, CPS_1135, PSHAa2668, GHTCC_010100002944, Patl_1241)
- hscA (Chaperone protein HscA): 6 of 9 genomes (PTD2_13919, ATW7_18160, CPS_1136, PSHAa2667, GHTCC_010100002949, Patl_1242)
- fdx (ferredoxin, 2Fe-2S type, ISC system): 6 of 9 genomes (PTD2_13914, ATW7_18165, CPS_1137, PSHAa2666, GHTCC_010100002954, Patl_1243)
- ydhD (Probable monothiol glutaredoxin ydhD): 5 of 9 genomes (PTD2_10759, ATW7_06868, CPS_3475, IL1804, PSHAa1216)
- CPS_0221 (Conserved hypothetical protein): 4 of 9 genomes (PTD2_16841, ATW7_17102, CPS_0221, PSHAa2861)
- sufB (Iron-sulfur cluster assembly protein SufB): 3 of 9 genomes (IL0154, OS145_02725, MADE_01357)
- sufC (Iron-sulfur cluster assembly ATPase protein SufC): 3 of 9 genomes (IL0153, OS145_02730, MADE_01358)
- sufD (Iron-sulfur cluster assembly protein SufD): 3 of 9 genomes (IL0152, OS145_02735, MADE_01359)
- sufS (Cysteine desulfurase (EC 2.8.1.7), SufS subfamily): 3 of 9 genomes (IL0151, OS145_02740, MADE_01360)
- sufA (Iron binding protein SufA for iron-sulfur cluster assembly): 3 of 9 genomes (IL0150, OS145_02745, MADE_01361)
- sufT (Iron sulfur cluster assembly protein SufT): 3 of 9 genomes (IL0149, OS145_02750, MADE_01362)
- sufE (Sulfur acceptor protein SufE for iron-sulfur cluster assembly): 3 of 9 genomes (IL0148, OS145_02755, MADE_01363)

Regulog: IscR - Alteromonadales
Biological process: Iron-sulfur cluster biogenesis
Effector: Iron-sulfur cluster redox state
Regulator family: Rrf2
